MNXR142634: R group artificial flux

Reaction: 8 (6Z,9Z,12Z,15Z)-octadecatetraenoyl-CoA [side 1] + 16 FADH2 [side 2] + CoA [side 2] + 16 NADPH [side 2] = 16 FAD [side 2] + 9 R group 2 Coenzyme A [side 1] + 16 NADP(+) [side 2]
Not balanced or not checked. Transport between compartments.

The same reaction in each source database:
- BiGG ARTFR204_cho (R group artificial flux): 2 Flavin adenine dinucleotide oxidized [mitochondrion] + 2 Nicotinamide adenine dinucleotide phosphate [mitochondrion] + 1.125 R group 2 Coenzyme A [cytosol] = 0.125 Coenzyme A [mitochondrion] + 2 Flavin adenine dinucleotide reduced [mitochondrion] + 2 H+ [mitochondrion] + 2 Nicotinamide adenine dinucleotide phosphate - reduced [mitochondrion] + Stearidonyl coenzyme A [cytosol]
